LEUCOPELARGONIDIN_AND_LEUCOCYANIDIN_BIOSYNTHESIS
Arabidopsis thaliana, PlantGSEA

leucopelargonidin and leucocyanidin biosynthesis

Collection: other

Genes (31):
AT1G17010 AT1G49390 AT1G78550 AT2G06960 AT2G36690 AT2G38240 AT3G11180 AT3G19000 AT3G19010 AT3G60290 AT4G10490 AT4G10500 AT4G16330 AT4G22870 AT4G25300 AT4G25310 AT4G27250 AT5G05600 AT5G20400 AT5G20550 AT5G54000 CYP76C1 CYP78A9 DFR DMR6
F3H JRG21 KUOX1 LBO1 SRG1 TT7
